MIR3143 (Homo sapiens): relations recorded in Comparative Toxicogenomics Database

MIR3143 is affected by methylisothiazolinone [PMID 31629900].